A compound

Properties
* Formula: C13H16O10
* Exact mass: 332.0743
* Mol weight: 332.2601

Reactions
* 2 this compound <=> D-Glucose + 1-O,6-O-Digalloyl-beta-D-glucose (R00049, EC 2.3.1.90)
* UDP-glucose + Gallate <=> UDP + this compound (R03297, EC 2.4.1.136)
* this compound + 1,2,3,6-Tetrakis-O-galloyl-beta-D-glucose <=> D-Glucose + Pentagalloylglucose (R04498, EC 2.3.1.143)

Pathways
* Biosynthesis of various plant secondary metabolites (map00999)
* Biosynthesis of phenylpropanoids (map01061)

The compound described above: 1-O-Galloyl-beta-D-glucose
KEGG compound C01158
Also called: 1-Galloyl-beta-glucose; beta-Glucogallin; 1-Galloyl-beta-D-glucose

Cross-references
* CAS: 554-37-0
* PubChem: 4386
* ChEBI: 15834
* KNApSAcK: C00002652 C00038195
* 3DMET: B01396
